Target: 6-phosphofructo-2-kinase/fructose-2,6-biphosphatase 3
Class: enzyme
Family: Sugar phosphatases
Genes: human PFKFB3; mouse Pfkfb3; rat Pfkfb3

Ligands:
1. PFK15 (inhibitor, inhibition, selective; pIC50 6.7; human; PMID 23674815)
2. PFKFB3 kinase Inhibitor 69 (inhibitor, inhibition; pIC50 7.8; human; PMID 30378281)